A drug

Properties:
  Formula: C26H29NO2. C6H8O7
  Exact mass: 579.2468
  Mol weight: 579.64

Efficacy:
  Antineoplastic, Estrogen receptor agonist/antagonist

Targets:
  NR3A (ESR)

Pathways of the targets:
  Estrogen signaling pathway (hsa04915)

Class:
  Antineoplastic
  DG01585  Estrogen receptor antagonist
  DG01620  Tamoxifene-type antineoplastic
  Hormonal agent
  DG01619  Estrogen receptor antagonist/modulator

The drug described above: Droloxifene citrate (USAN)
KEGG drug D03912

Classification:
  Drug groups > Antineoplastic > DG01585  Estrogen receptor antagonist > DG01620  Tamoxifene-type antineoplastic > DG01265  Droloxifene
  Drug groups > Hormonal agent > DG01619  Estrogen receptor antagonist/modulator > DG01265  Droloxifene
  Target-based classification of drugs > Nuclear receptors > Estrogen like receptors > Estrogen receptor > NR3A (ESR)

Comment:
  Selective estrogen receptor modifier (SERM)
  Chemical structure group: DG01265

Cross-references:
  CAS: 97752-20-0
  PubChem: 47205903
  LigandBox: D03912
  J-GLOBAL: J321.092H
